A drug

[Properties]
  Formula: C22H18N2
  Exact mass: 310.1470
  Mol weight: 310.39

[Efficacy]
  Antifungal, Ergosterol biosynthesis inhibitor

[Targets]
  sterol 14alpha-demethylase

[Pathways of the targets]
  Steroid biosynthesis (ko00100)

[Class]
  Antifungal
  DG01883  Imidazole antifungal

The drug described above: Bifonazole (JP19/USAN/INN)
KEGG drug D01775
Also called: Mycospor (TN)

[Classification]
  Anatomical Therapeutic Chemical (ATC) classification > D DERMATOLOGICALS > D01 ANTIFUNGALS FOR DERMATOLOGICAL USE > D01A ANTIFUNGALS FOR TOPICAL USE > D01AC Imidazole and triazole derivatives > D01AC10 Bifonazole
  Therapeutic category of drugs in Japan > 2  Agents affecting individual organs > 26  Epidermides > 265  Antiparasitic dermatosis agents > 2655  Imidazoles
  Classification of Japanese OTC drugs > Agents for integumentary system > 58 Ringworm drugs
  Risk category of Japanese OTC drugs > Second-class OTC drugs > Inorganic and organic chemicals > Bifonazole
  Drug groups > Antifungal > DG01883  Imidazole antifungal
  Drug classes > Antifungal > DG01883  Imidazole antifungal
  Antimicrobials > Antifungals > Ergosterol biosynthesis inhibitor > Imidazole
  Drugs listed in the Japanese Pharmacopoeia > Chemicals
  Rx-to-OTC switch list in Japan [br08314.html]

[Comment]
  Imidazole derivative
  Therapeutic category: 2655
  ATC code: D01AC10
  Product: D01775<JP>

[Cross-references]
  CAS: 60628-96-8
  PubChem: 7848838
  ChEBI: 31286
  LigandBox: D01775
  J-GLOBAL: J17.988D
